Pathway figure: Metabolome and transcriptome analysis of eleutheroside B biosynthesis pathway in Eleutherococcus senticosus
Paper: Metabolome and transcriptome analysis of eleutheroside B biosynthesis pathway in Eleutherococcus senticosus. Hong-Yu Guo, et al. Heliyon. 2022 Jun;8(6):e09665. PMC9190005, F4

Caption: Eleutheroside B biosynthetic pathway. The route starting from L-phenylalanine along the orange line is the predicted pathway in other studies. The route starting from L-phenylalanine along the green line is the proposed pathway in this study. The red background cell above the line represents DEGs.
